esculentoside A
Homo sapiens, Comparative Toxicogenomics Database, MeSH C076297

Esculentoside A results in increased expression of protein:
- B2M, CCN1, CST3, DPP4, EGFR, PLAU, STING1, TNFRSF1A, VEGFA, VIM (PMID 36460195)

Esculentoside A results in increased secretion of protein:
- CXCL1, CXCL12, IL13, IL16, IL18, SERPINE1 (PMID 36460195)

Esculentoside A results in decreased expression of protein:
- HAVCR1, PPARGC1A, TFAM (PMID 36460195)

Esculentoside A results in increased phosphorylation of protein:
- IRF3, RELA, TBK1 (PMID 36460195)

Effects on cell and tissue processes:
- esculentoside A results in decreased cellular metabolic process, in Kidney, Organoids (PMID 36460195)
- esculentoside A results in decreased cellular respiration, in Kidney, Organoids, Mitochondria (PMID 36460195)
- esculentoside A results in decreased mitochondrion organization, in Kidney, Organoids, Mitochondria (PMID 36460195)
- esculentoside A affects nucleoside monophosphate metabolic process, in Kidney, Organoids (PMID 36460195)
- [esculentoside A affects nucleoside monophosphate metabolic process] which results in increased abundance of cyclic guanosine monophosphate-adenosine monophosphate, in Kidney, Organoids (PMID 36460195)
- esculentoside A affects podocyte development, in Kidney, Organoids (PMID 36460195)
